DHK-OH (cpd19623) in ModelSEED biochemistry

formula C16H15O7, charge -1, mass 320.0; SMILES C[C@H]1O[C@H](CC(=O)[O-])Cc2c1c(O)c1c(O)ccc(O)c1c2O; InChIKey YVNZMUZXESMJTM-RQJHMYQMSA-M

Synonyms: -[(1R,3S)-5,6,9,10-tetrahydroxy-1-methyl-1H,3H,4H-naphtho[2,3-c]pyran-3-yl]acetate; DHKred-OH; Hydroxylated dihydrokalafungin; Hydroxylated dihydrokalafungin dihydroquinone

KEGG C18358; MetaCyc CPD-19412

Formed in:
- O2 + FMNH2 + Dihydrokalafungin dihydroquinone form => H2O + FMN + DHK-OH (rxn16162, EC 1.14.14.-)
Consumed in:
- 2 DHK-OH => 7 H+ + Actinorhodin (rxn39760)
- 2 DHK-OH + 3 Acceptor <=> Actinorhodin + 3 Donor-H2 (rxn47958)